Reaction: Cytochromes-B + Cytochromes-D-Reduced = Cytochromes-D + Cytochromes-B-Reduced
Not balanced or not checked.
Compounds:
- Cytochromes-B (MNXM507437; seedM:cpd26780), C34H30FeN4O4*, charge 0, SMILES [*][Fe]123N4C5=CC6=C(C=C)C(C)=C(C=C7C(C)=C(CCC(=O)[O-])C(=[N+]71)[CH+]C1=C(CCC(=O)[O-])C(C)=C(C=C4C(C=C)=C5C)N12)N63
- Cytochromes-D-Reduced (MNXM726788; seedM:cpd26793), C34H32FeN4O6*, charge -2, SMILES [*][Fe-2]123N4C5=CC6=C(C=C)C(C)=C([CH+]C7=[N+]1C(=CC1=C(CCC(=O)[O-])C(C)=C(C=C4C(C=C)=C5C)N12)[C@](O)(CCC(=O)[O-])[C@@]7(C)O)N63
- Cytochromes-D (MNXM507438; seedM:cpd26792), C34H32FeN4O6*, charge 0, SMILES [*][Fe]123N4C5=CC6=C(C=C)C(C)=C([CH+]C7=[N+]1C(=CC1=C(CCC(=O)[O-])C(C)=C(C=C4C(C=C)=C5C)N12)[C@](O)(CCC(=O)[O-])[C@@]7(C)O)N63
- Cytochromes-B-Reduced (MNXM726612; seedM:cpd26781), C34H30FeN4O4*, charge -2, SMILES [*][Fe-2]123N4C5=CC6=C(C=C)C(C)=C(C=C7C(C)=C(CCC(=O)[O-])C(=[N+]71)[CH+]C1=C(CCC(=O)[O-])C(C)=C(C=C4C(C=C)=C5C)N12)N63

The same reaction in each source database:
- ModelSEED: Cytochromes-B-Reduced + Cytochromes-D = Cytochromes-B + Cytochromes-D-Reduced

Names: CYTD-RED-RXN.c

Source identifiers: ModelSEED rxn19355
MetaNetX MNXR175384
